# fliCX

Organism: Escherichia coli K-12 MG1655
Source: RegulonDB 14.5
Location: 2001912-2003606, reverse strand
Promoter sequences: the transcription start is the capital letter

Genes in order:
1. fliC (b1923): flagellar filament structural protein
2. fliX (b4827): small RNA FliX

Transcription units:
- fliC, fliX, from promoter fliCp (sigma28), start -70 from fliC, sequence aaaaatggctgtttttgaaaaaaattctaaaggttgttttacgacagacgataacagggtTgacggcgattgagccgacgg; activated by H-NS, GadE; repressed by MatA. Strong evidence, PMID 22422754, 31271063.
